CHA4 (SGD:S000004088)
GO-CAM causal activity model. Organism: Saccharomyces cerevisiae S288C.

Annotated activities:
- CHA4 has DNA-binding transcription factor activity [PMID 8889513]
- CHA4 acts in amino acid catabolic process [PMID 8889513]
- CHA4 acts in positive regulation of DNA-templated transcription [PMID 8889513]
- CHA4 has sequence-specific DNA binding [PMID 19111667]
- CHA4 has zinc ion binding [PMID 30358795]
Other statements:
- CHA4 (located in nucleus) [GO_REF:0000111]